# RDH10, retinol dehydrogenase 10 (all-trans) (Homo sapiens)

Lipid-related gene in the LIPID MAPS Proteome Database (LMP004975). Gene ID 157506. UniProt Q8IZV5.

Synonyms: SDR16C4
Alternate names: retinol dehydrogenase 10; short chain dehydrogenase/reductase family 16C, member 4
Map Location: 8q21.11
EC Number: 1.1.1.300
Summary: This gene encodes a retinol dehydrogenase, which converts all-trans-retinol to all-trans-retinal, with preference for NADP as a cofactor. Studies in mice suggest that this protein is essential for synthesis of embryonic retinoic acid and is required for limb, craniofacial, and organ development. [provided by RefSeq, Dec 2011]
Catalytic Activity: All-trans-retinol + NADP(+) = all-trans- retinal + NADPH.
Function: Retinol dehydrogenase with a clear preference for NADP. Converts all-trans-retinol to all-trans-retinal. Has no detectable activity towards 11-cis-retinol, 9-cis-retinol and 13-cis-retinol.
Pathway: Cofactor metabolism; retinol metabolism.
Similarity: Belongs to the short-chain dehydrogenases/reductases (SDR) family.
Subcellular Location: Microsome membrane ; Single- pass membrane protein . Endoplasmic reticulum membrane ; Single-pass membrane protein .
Tissue Specificity: Detected in retina, kidney, liver, small intestine, placenta, lung, heart and skeletal muscle.
KEGG pathways: Retinol metabolism
Reactome pathways: The canonical retinoid cycle in rods (twilight vision)
GO function: NADP-retinol dehydrogenase activity (IEA); retinol dehydrogenase activity (IDA)
GO process: bud elongation involved in lung branching (IEA); ear development (IEA); embryonic camera-type eye development (IEA); embryonic forelimb morphogenesis (IEA); embryonic viscerocranium morphogenesis (IEA); gonad development (IEA); in utero embryonic development (IEA); metanephros development (IEA); neural crest cell development (IEA); nose development (IEA); phototransduction, visible light (TAS); primary lung bud formation (IEA); retinal metabolic process (IDA); retinoic acid biosynthetic process (IEA); retinoid metabolic process (TAS); retinol metabolic process (IDA); visual perception (IDA)
GO component: cell body (IEA); cytoplasm (IDA); endoplasmic reticulum membrane (TAS); integral component of membrane (IDA)
Domains: Glucose/ribitol dehydrogenase; NAD(P)-binding domain; Short-chain dehydrogenase/reductase SDR; Short-chain dehydrogenase/reductase, conserved site